PIK3CA-PIK3R1 complex
Homo sapiens, CORUM

Phosphatidylinositol 3-kinases (PI3Ks) are lipid kinases that phosphorylate phosphatidylinositol 4,5-bisphosphate at the 3-position of the inositol ring, and thus generate phosphatidylinositol 3,4,5-trisphosphate (PIP3 ), which, in turn, initiates a vast array of signaling events. PI3Ks are heterodimers, composed of catalytic and regulatory subunits, that are activated by growth factor-receptor tyrosine kinases (PMID: 18079394). Class IA phosphoinositide 3-kinases (PI3Ks) are obligate catalytic p110 and regulatory p85 heterodimers. These heterodimers consist of a p110 catalytic subunit (p110alpha/PIK3CA, p110beta/PIK3CB, or p110delta/PIK3CD) bound to any of the distinct regulatory subunits (p85alpha/PIK3R1, p85beta/PIK3R2, or p55/PIK3R3) (PMID: 17470792).

Synonyms: Phosphatidylinositol 3-kinase (PIK3CA, PIK3R1)
Functions: ATP binding; plasma membrane; phosphatidylinositol 3-kinase regulatory subunit binding; phosphatidylinositol 3-kinase catalytic subunit binding; phosphatidylinositol phosphate biosynthetic process; phosphatidylinositol-mediated signaling
Disease: PIK3CA mutations are involved in breast cancer (PMID: 31091374), but also in different other types of cancer. Defects in the phosphatidylinositol 3-kinase pathway contribute to type II diabetes (PMID: 18079394).
Drugs: Copanlisib inhibits the catalytic activity of all four PI3Kisoforms (P110alpha, P110beta, P110delta, and P110gamma), with the highest selectivity for the PI3Kalpha and PI3Kdelta isoforms. These isoforms are commonly found in malignant B cells, namely chronic lymphocytic lymphoma (CLL) and diffuse large B cell lymphoma (DLBCL) (PMID: 33889376). Alpelisib (BYL719) is an orally bioavailable, small-molecule, alpha-specific PI3K inhibitor that selectively inhibits p110alpha approximately 50 times as strongly as other isoforms. The combination of alpelisib with fulvestrant had synergistic antitumor activity (PMID: 31091374).
Purification: x-ray crystallography
Reference: PMID 18079394

Subunits (2):
- PIK3CA (phosphatidylinositol-4,5-bisphosphate 3-kinase catalytic subunit alpha): Phosphatidylinositol 4,5-bisphosphate 3-kinase catalytic subunit alpha isoform; 1 copies
- PIK3R1 (phosphoinositide-3-kinase regulatory subunit 1): Phosphatidylinositol 3-kinase regulatory subunit alpha; 1 copies
